17β-estradiol
Type: metabolite, approved drug

Targets:
Estrogen receptor-α [ESR1] (agonist; pKi 9.8; human; PMID 9048584)
Estrogen receptor-β [ESR2] (agonist; pKi 9.3; human; PMID 9048584)
GPER [GPER1] (agonist, full agonist; pKi 8.2-8.5; human; PMID 15705806, 15539556)
KCa1.1 [KCNMA1] (activator; pEC50 5.6; human; PMID 10489376)
Pregnane X receptor [NR1I2] (agonist, selective; human; PMID 10628745)
Proton-coupled Amino acid Transporter 1 [SLC36A1] (inhibitor, inhibition; pIC50 5.0-5.2; human; PMID 32835702)